Organism: Homo sapiens
Source: CORUM
Cell line: HEK 293 cells
Purification: anti tag coimmunoprecipitation
Reference: PMID 18332145

Subunits (1):
- KSR1 (kinase suppressor of ras 1): Kinase suppressor of Ras 1

Complex: KSR1 homooligomer
The authors found that KSR1 homo-oligomerization is required to couple distinct KSR·MEK and KSR·B-Raf complexes to allow MEK activation.IMP (the Ras effector and ubiquitin-protein isopeptide ligase family member) association blocks KSR1 homo-oligomerization.
Functions: MAPK cascade
